Reaction: L-alanine:oxomalonate aminotransferase
KEGG reaction R02970

[Equation]
Pyruvate + Aminomalonate <=> L-Alanine + Oxomalonate

[Compounds]
- Pyruvate (C00022, C3H4O3)
- L-Alanine (C00041, C3H7NO2)
- Oxomalonate (C00830, C3H2O5)
- Aminomalonate (C00872, C3H5NO4)

[Substrate-product pairs]
- Pyruvate / L-Alanine (RC00008)
- Oxomalonate / Aminomalonate (RC00821)

[Enzymes]
- alanine---oxomalonate transaminase (EC 2.6.1.47)

[Cross-references]
- RHEA: 18812
